Azathioprine <=> 6-Mercaptopurine + 1-Methyl-4-nitroimidazole
KEGG reaction R08234

## Equation
Azathioprine <=> 6-Mercaptopurine + 1-Methyl-4-nitroimidazole

## Compounds
6-Mercaptopurine (C02380, C5H4N4S)
Azathioprine (C06837, C9H7N7O2S)
1-Methyl-4-nitroimidazole (C16621, C4H5N3O2)

## Substrate-product pairs
6-Mercaptopurine / Azathioprine (RC02198)
Azathioprine / 1-Methyl-4-nitroimidazole (RC02227)

## Pathways
Drug metabolism - other enzymes (map00983)

## Comment
non-enzymatic
incomplete reaction
